Pathway figure: Differentially expressed genes (DEGs) related to electron transport in the light reaction of photosynthesis in the chloroplast at time point 2 h (A) and 5 h (B)
Paper: Transcriptome Analysis of Solanum Tuberosum Genotype RH89-039-16 in Response to Chitosan. Philipp Lemke, et al. Front Plant Sci. 2020;11:1193. PMC7438930, F7

Caption: Differentially expressed genes (DEGs) related to electron transport in the light reaction of photosynthesis in the chloroplast at time point 2 h (A) and 5 h (B). The fold change was analyzed and allocated with MapMan software. Blue squares show the intensity of upregulation, where darker blue color indicates stronger upregulation. To visualize the pathway, ChloroPlast_CustomArray_CUSTOM_MAPPING 1 pathway was used. Stub_PGSC_DM_v3.4 was utilized for mapping as this mapping file represents the reference genome used for the sequencing. Both pathway and mapping were obtained from the MapMan website and are available through the Creative Common (CC) license. NDH complex is not covered by the pathway.
